PR:P06241
Mus musculus, iPTMnet

Note: the organism is that of the substrates

Substrates (phosphorylation sites) (1):
- Ctnnb1 (catenin beta 1): Y142 (PRO); PMID 12640114
